Organism: Pseudomonas paraeruginosa (strain DSM 24068 / PA7) (Pseudomonas aeruginosa (strain PA7))

Sub-pathway: (S)-tetrahydrodipicolinate from L-aspartate
Step 4 of 4: 4-hydroxy-tetrahydrodipicolinate reductase, gene dapB (PSPA7_5479), UniProt A6VCL6, EC 1.17.1.8
  (S)-2,3,4,5-tetrahydrodipicolinate + NAD(+) + H2O = (2S,4S)-4-hydroxy-2,3,4,5-tetrahydrodipicolinate + NADH + H(+) [RHEA:35323]
  (S)-2,3,4,5-tetrahydrodipicolinate + NADP(+) + H2O = (2S,4S)-4-hydroxy-2,3,4,5-tetrahydrodipicolinate + NADPH + H(+) [RHEA:35331]
  Location: Cytoplasm
  Function: Catalyzes the conversion of 4-hydroxy-tetrahydrodipicolinate (HTPA) to tetrahydrodipicolinate.
  Evidence for the pathway: by sequence model

Sub-pathway: LL-2,6-diaminopimelate from (S)-tetrahydrodipicolinate (succinylase route)
Step 1 of 3: 2,3,4,5-tetrahydropyridine-2,6-dicarboxylate N-succinyltransferase, gene dapD (PSPA7_1473), UniProt A6V1C2, EC 2.3.1.117
  (S)-2,3,4,5-tetrahydrodipicolinate + succinyl-CoA + H2O = (S)-2-succinylamino-6-oxoheptanedioate + CoA [RHEA:17325]
  Location: Cytoplasm
  Evidence for the pathway: by sequence model
Step 3 of 3: Succinyl-diaminopimelate desuccinylase, gene dapE (PSPA7_4217), UniProt A6V936, EC 3.5.1.18
  N-succinyl-(2S,6S)-2,6-diaminopimelate + H2O = (2S,6S)-2,6-diaminopimelate + succinate [RHEA:22608]
  Cofactors: Zn(2+), Co(2+)
  Evidence for the pathway: by sequence model

Sub-pathway: DL-2,6-diaminopimelate from LL-2,6-diaminopimelate
Step 1 of 1: Diaminopimelate epimerase, gene dapF (PSPA7_6021), UniProt A6VE52, EC 5.1.1.7
  (2S,6S)-2,6-diaminopimelate = meso-2,6-diaminopimelate [RHEA:15393]
  Location: Cytoplasm
  Evidence for the pathway: by sequence model

Pathway: L-lysine biosynthesis via DAP pathway (amino-acid biosynthesis) in Pseudomonas paraeruginosa (strain DSM 24068 / PA7) (Pseudomonas aeruginosa (strain PA7)).
